MNXR102333: Phosphatidylinositol 4-phosphate nuclear transport (diffusion)

Reaction: 1-phosphatidyl-1D-myo-inositol 4-phosphate(3-) (MNXM727361) [side 1] = 1-phosphatidyl-1D-myo-inositol 4-phosphate(3-) (MNXM727361) [side 2]
Mass and charge balanced. Transport between compartments.

The same reaction in each source database:
- BiGG PAIL4P_CHOtn (Phosphatidylinositol 4-phosphate nuclear transport (diffusion)): 1-phosphatidyl-1D-myo-inositol 4-phosphate(3-) [nucleus] = 1-phosphatidyl-1D-myo-inositol 4-phosphate(3-) [cytosol]
